Organism: Homo sapiens

Complexes listed under this subunit:
1. [this subunit] x3 [PDB; PDB:5vzv]
2. ARD1-NATH complex: [this subunit], NAA15 [CORUM, Compleat; PMID 15496142]

Subunit: TRIM23